EC 5.4.4.2: isochorismate synthase (BRENDA) (part 1 of 3)
Reaction: chorismate = isochorismate
Class: Isomerases > Intramolecular transferases > Transferring hydroxy groups
Synonyms: Amonabactin, DhbC, EC 5.4.99.6, Eds16, EntC, ICS, ICS1, ICS1 gene product, ICS2, IcsI, isochorismate mutase, isochorismate synthase, isochorismate synthase 1, Isochorismic synthase, MbtI, menaquinone-specific isochorismate synthase, MenF, PchA, Sid2, Synthase, isochorismate
BRENDA pathways: enterobactin biosynthesis; vitamin K metabolism
KEGG pathways: Biosynthesis of secondary metabolites; Ubiquinone and other terpenoid-quinone biosynthesis
MetaCyc pathways: 2,3-dihydroxybenzoate biosynthesis; 2-carboxy-1,4-naphthoquinol biosynthesis; salicylate biosynthesis I; salicylate biosynthesis II

Protein in Escherichia coli: isochorismate synthase involved in menaquinone biosynthesis, EntC [Liu 1990, Daruwala 1996, Muller 1996]; isochorismate synthase involved in enterobactin biosynthesis, MenF. The isochorismate synthase involved in menaquinone biosynthesis is different from the isochorismate synthase involved in enterobactin biosynthesis [Daruwala 1997]; strain AN191 and strain AN92 [Schaaf 1993b]; menF (P38051) (menaquinone-specific enzyme) [Kolappan 2007]; menF (P38051) [Parsons 2008, Svarcova 2015]; entC (P0AEJ2) [Sridharan 2010]; studied in [Payne 2009, Simoh 2010]
Reaction and mechanism in Escherichia coli: chorismate = isochorismate (K90 is the base that activates water for nucleophilic attack at the chorismate C2 carbon) [Kolappan 2007]; chorismate = isochorismate (isochorismate synthase (IS) performs a 1,5-displacement mechanism during the chorismate conversion to intermediates through the use of a nucleophile, which is water in the case of IS, but might also be possible with ammonia. The hydroxyl group in the isochorismate is generated from water and not through an intramolecular rearrangement) [Svarcova 2015]
Natural substrates and products in Escherichia coli: Chorismate -> ? (the first enzyme involved in the biosynthesis of the powerful iron-chelating agent enterobactin) [Liu 1990]; Chorismate -> ? (first committed step in the biosynthesis of menaquinone) [Daruwala 1997]; Chorismate -> ? (enzyme catalyzes the pivotal step in enterobactin and menaquinone biosynthesis) [Muller 1996]; Chorismate -> Isochorismate [Simoh 2010]; isochorismate <=> chorismate [Svarcova 2015]
Substrates and products in Escherichia coli: Chorismate -> Isochorismate (r, isochorismate synthase involved in menaquinone biosynthesis, EntC) [Liu 1990]; Chorismate -> Isochorismate (not reversible, isochorismate synthase involved in enterobactin biosynthesis, MenF) [Daruwala 1997]; Chorismate -> Isochorismate [Schaaf 1993b, Daruwala 1996, Muller 1996, Kolappan 2007, Sridharan 2010, Payne 2009]; Chorismate => Isochorismate [Parsons 2008]
Metals and ions in Escherichia coli: Mg2+ (sharp increase in activity, optimal concentration: 1 mM, inhibition above 1 mM) [Daruwala 1997]; Mg2+ (required) [Kolappan 2007]; Mg2+ (required for catalysis) [Parsons 2008]; Mg2+ (the enzyme contains Mg2+) [Sridharan 2010]; Mg2+ (strongly dependent on, magnesium ions interact with chorismate in the active site, forming a magnesium-coordinated transition state during the reaction) [Svarcova 2015]
Activators (+) in Escherichia coli: 2-mercaptoethanol (stimulates, 2.25fold stimulation at 20-30 mM) [Daruwala 1997]; dithiothreitol (stimulates, 2fold stimulation at 1 mM) [Daruwala 1997]
Inhibitors (-) in Escherichia coli: Cu2+ [Daruwala 1997]; Hg2+ [Daruwala 1997]; K+ [Daruwala 1997]; Mg2+ (above 1 mM) [Daruwala 1997]; NEM [Daruwala 1997]; (4R,5R)-4-hydroxy-5-(1-carboxyvinyloxy)-cyclohex-1-ene carboxylate [Payne 2009]; (4R,5R)-4-hydroxy-5-carboxymethoxy-cyclohex-1-enecarboxylate [Payne 2009]; (4R,5R)-5-(2-carboxy-allyloxy)-4-hydroxy-cyclohex-1-enecarboxylate [Payne 2009]; (4R,5R,6S)-6-ammonio-5-[(1-carboxylatoethenyl)oxy]-4-hydroxycyclohex-1-ene-1-carboxylate [Payne 2009]; (4R,5R,7R)-5-(1-carboxy-ethoxy)-4-hydroxy-cyclohex-1-enecarboxylate [Payne 2009]; (4R,5R,7S)-5-(1-carboxy-ethoxy)-4-hydroxy-cyclohex-1-enecarboxylate [Payne 2009]; (4R,5S,6S)-4-ammonio-5-[(1-carboxylatoethenyl)oxy]-6-hydroxycyclohex-1-ene-1-carboxylate [Payne 2009]; (4R,5S,6S)-5-[(1-carboxylatoethenyl)oxy]-4,6-dihydroxycyclohex-1-ene-1-carboxylate [Payne 2009]; (4R,5R)-5-(carboxymethoxy)-4-hydroxycyclohex-1-ene-1-carboxylic acid [Svarcova 2015]; (4R,5R)-5-[(1-carboxyethenyl)oxy]-4-hydroxycyclohex-1-ene-1-carboxylic acid (inhibition of isochorismate synthase activity and salicylate synthase activity) [Svarcova 2015]; (4R,5R)-5-[(1R)-1-carboxyethoxy]-4-hydroxycyclohex-1-ene-1-carboxylic acid [Svarcova 2015]; (4R,5R)-5-[(1S)-1-carboxyethoxy]-4-hydroxycyclohex-1-ene-1-carboxylic acid [Svarcova 2015]; (4R,5R)-5-[(2-carboxyprop-2-en-1-yl)oxy]-4-hydroxycyclohex-1-ene-1-carboxylic acid [Svarcova 2015]; (4R,5R,6S)-6-amino-5-[(1-carboxyethenyl)oxy]-4-hydroxycyclohex-1-ene-1-carboxylic acid [Svarcova 2015]; (4R,5S,6S)-4-amino-5-[(1-carboxyethenyl)oxy]-6-hydroxycyclohex-1-ene-1-carboxylic acid [Svarcova 2015]; (4R,5S,6S)-5-[(1-carboxyethenyl)oxy]-4,6-dihydroxycyclohex-1-ene-1-carboxylic acid [Svarcova 2015]; inhibitor structure-function relationship and molecular docking [Svarcova 2015]
Ki in Escherichia coli: 0.00005 mM for (4R,5R,6S)-6-ammonio-5-[(1-carboxylatoethenyl)oxy]-4-hydroxycyclohex-1-ene-1-carboxylate [Payne 2009]; 0.00036 mM for (4R,5S,6S)-5-[(1-carboxylatoethenyl)oxy]-4,6-dihydroxycyclohex-1-ene-1-carboxylate [Payne 2009]; 0.00045 mM for (4R,5S,6S)-4-ammonio-5-[(1-carboxylatoethenyl)oxy]-6-hydroxycyclohex-1-ene-1-carboxylate [Payne 2009]; 0.03 mM for (4R,5R)-4-hydroxy-5-(1-carboxyvinyloxy)-cyclohex-1-ene carboxylate [Payne 2009]; 2 mM for (4R,5R)-4-hydroxy-5-carboxymethoxy-cyclohex-1-enecarboxylate (IC50 above 2.0 mM) [Payne 2009]; 2 mM for (4R,5R,7S)-5-(1-carboxy-ethoxy)-4-hydroxy-cyclohex-1-enecarboxylate (IC50 above 2.0 mM) [Payne 2009]; 2 mM for (4R,5R,7R)-5-(1-carboxy-ethoxy)-4-hydroxy-cyclohex-1-enecarboxylate (IC50 above 2.0 mM) [Payne 2009]; 2 mM for (4R,5R)-5-(2-carboxy-allyloxy)-4-hydroxy-cyclohex-1-enecarboxylate (IC50 above 2.0 mM) [Payne 2009]; 0.000053 mM for (4R,5R,6S)-6-amino-5-[(1-carboxyethenyl)oxy]-4-hydroxycyclohex-1-ene-1-carboxylic acid (pH and temperature not specified in the publication) [Svarcova 2015]; 0.00036 mM for (4R,5S,6S)-5-[(1-carboxyethenyl)oxy]-4,6-dihydroxycyclohex-1-ene-1-carboxylic acid (pH and temperature not specified in the publication) [Svarcova 2015]; 0.00046 mM for (4R,5S,6S)-4-amino-5-[(1-carboxyethenyl)oxy]-6-hydroxycyclohex-1-ene-1-carboxylic acid (pH and temperature not specified in the publication) [Svarcova 2015]; 0.03 mM for (4R,5R)-5-[(1-carboxyethenyl)oxy]-4-hydroxycyclohex-1-ene-1-carboxylic acid (pH and temperature not specified in the publication, inhibition of isochorismate synthase activity) [Svarcova 2015]; 0.16 mM for (4R,5R)-5-[(1-carboxyethenyl)oxy]-4-hydroxycyclohex-1-ene-1-carboxylic acid (pH and temperature not specified in the publication, inhibition of salicylate synthase activity) [Svarcova 2015]
KM in Escherichia coli: 0.005 mM for isochorismate [Liu 1990]; 0.014 mM for chorismate [Liu 1990]; 0.195 mM for chorismate [Daruwala 1997]; 0.192 mM for chorismate (wild-type, pH 7.5, 37°C) [Kolappan 2007]; 0.319 mM for chorismate (mutant L255A, pH 7.5, 37°C) [Kolappan 2007]; 0.007 mM for chorismate (wild type enzyme, in 100 mM phosphate pH 7.0, 10 mM MgCl2) [Sridharan 2010]; 0.04 mM for chorismate (mutant enzyme F327Y/F359Q, in 100 mM phosphate pH 7.0, 10 mM MgCl2) [Sridharan 2010]; 0.066 mM for chorismate (mutant enzyme F359Q, in 100 mM phosphate pH 7.0, 10 mM MgCl2) [Sridharan 2010]; 0.076 mM for chorismate (mutant enzyme F327Y, in 100 mM phosphate pH 7.0, 10 mM MgCl2) [Sridharan 2010]; 0.076 mM for chorismate (mutant enzyme I346L, in 100 mM phosphate pH 7.0, 10 mM MgCl2) [Sridharan 2010]; 0.103 mM for chorismate (mutant enzyme A303T, in 100 mM phosphate pH 7.0, 10 mM MgCl2) [Sridharan 2010]; 0.261 mM for chorismate (mutant enzyme F359Q/I346L, in 100 mM phosphate pH 7.0, 10 mM MgCl2) [Sridharan 2010]; 0.466 mM for chorismate (mutant enzyme F327Y/I346L, in 100 mM phosphate pH 7.0, 10 mM MgCl2) [Sridharan 2010]
kcat in Escherichia coli: 1.8 s-1 for isochorismate [Liu 1990]; 2.88 s-1 for chorismate [Liu 1990]; 1.33 s-1 for chorismate (in absence of 2-mercaptoethanol) [Daruwala 1997]; 2.93 s-1 for chorismate (in presence of 2-mercaptoethanol) [Daruwala 1997]; 0.031 s-1 for chorismate (mutant L255A, pH 7.5, 37°C) [Kolappan 2007]; 0.35 s-1 for chorismate (wild-type, pH 7.5, 37°C) [Kolappan 2007]; 0.05 s-1 for chorismate (mutant enzyme F327Y/I346L, in 100 mM phosphate pH 7.0, 10 mM MgCl2) [Sridharan 2010]; 0.067 s-1 for chorismate (mutant enzyme A303T, in 100 mM phosphate pH 7.0, 10 mM MgCl2) [Sridharan 2010]; 0.13 s-1 for chorismate (mutant enzyme F327Y, in 100 mM phosphate pH 7.0, 10 mM MgCl2) [Sridharan 2010]; 0.18 s-1 for chorismate (mutant enzyme F359Q/I346L, in 100 mM phosphate pH 7.0, 10 mM MgCl2) [Sridharan 2010]; 0.43 s-1 for chorismate (mutant enzyme F327Y/F359Q, in 100 mM phosphate pH 7.0, 10 mM MgCl2) [Sridharan 2010]; 0.55 s-1 for chorismate (mutant enzyme I346L, in 100 mM phosphate pH 7.0, 10 mM MgCl2) [Sridharan 2010]; 0.6 s-1 for chorismate (mutant enzyme F359Q, in 100 mM phosphate pH 7.0, 10 mM MgCl2) [Sridharan 2010]; 0.67 s-1 for chorismate (wild type enzyme, in 100 mM phosphate pH 7.0, 10 mM MgCl2) [Sridharan 2010]
kcat/KM in Escherichia coli: 0.11 mM-1 s-1 for chorismate (mutant enzyme F327Y/I346L, in 100 mM phosphate pH 7.0, 10 mM MgCl2) [Sridharan 2010]; 0.65 mM-1 s-1 for chorismate (mutant enzyme A303T, in 100 mM phosphate pH 7.0, 10 mM MgCl2) [Sridharan 2010]; 0.69 mM-1 s-1 for chorismate (mutant enzyme F359Q/I346L, in 100 mM phosphate pH 7.0, 10 mM MgCl2) [Sridharan 2010]; 1.71 mM-1 s-1 for chorismate (mutant enzyme F327Y, in 100 mM phosphate pH 7.0, 10 mM MgCl2) [Sridharan 2010]; 7.24 mM-1 s-1 for chorismate (mutant enzyme I346L, in 100 mM phosphate pH 7.0, 10 mM MgCl2) [Sridharan 2010]; 9.1 mM-1 s-1 for chorismate (mutant enzyme F359Q, in 100 mM phosphate pH 7.0, 10 mM MgCl2) [Sridharan 2010]; 10.75 mM-1 s-1 for chorismate (mutant enzyme F327Y/F359Q, in 100 mM phosphate pH 7.0, 10 mM MgCl2) [Sridharan 2010]; 95.7 mM-1 s-1 for chorismate (wild type enzyme, in 100 mM phosphate pH 7.0, 10 mM MgCl2) [Sridharan 2010]
Specific activity in Escherichia coli: 0.808 µmol/min/mg [Daruwala 1997]
Function in Escherichia coli: metabolism (the first committed step during the biosynthesis of siderophores, which are small molecules capable of chelating iron from the host organism, is the conversion of chorismate into isochorismate by isochorismate synthase (EC 5.4.4.2) and consequently to salicylate by isochorismate pyruvate-lyase (EC 4.2.99.21). Salicylate synthase converts chorismate into salicylate through a two-step reaction) [Svarcova 2015]; enzyme three-dimensional structure analysis, the lysine residue, Lys190, might be involved in the activation of water molecules and the subsequent nucleophilic attack on the C2 carbon of chorismate without directly involving the magnesium ion, participation of the Lys residue during the activation of the substrate or nucleophilic agent [Svarcova 2015]; physiological function (chorismate-utilizing enzymes (CUE) such as chorismate mutase, anthranilate synthase, chorismate pyruvate-lyase, 4-amino-4-deoxychorismate synthase, isochorismate synthase and salicylate synthase are responsible for converting chorismate into various products necessary for the survival of bacteria) [Svarcova 2015]
Variants in Escherichia coli: A344T (no catalytic activity) [Kolappan 2007]; E240Q (no catalytic activity) [Kolappan 2007]; K90A (no catalytic activity) [Kolappan 2007]; L255A (50% increase in Km value, 90% decrease in kcat value) [Kolappan 2007]; R387A (no catalytic activity) [Kolappan 2007]; A303T (the kcat/Km (chorismate) for the A303T mutant is 130fold lower than that for wild type enzyme) [Sridharan 2010]; A303T/F327Y (the mutant shows no detectable activity) [Sridharan 2010]; A303T/F327Y/F359Q (the mutant shows no detectable activity) [Sridharan 2010]; A303T/F327Y/F359Q/I346L (the mutant shows no detectable activity) [Sridharan 2010]; A303T/F327Y/I346L (the mutant shows no detectable activity) [Sridharan 2010]; A303T/F359Q (the mutant shows no detectable activity) [Sridharan 2010]; F327Y (the mutant displays reduced activity compared to the wild type enzyme) [Sridharan 2010]; F327Y/F359Q (the mutant displays a reduced kcat/Km value compared to the wild type enzyme) [Sridharan 2010]; F327Y/F359Q/I346L (the mutant shows no detectable activity) [Sridharan 2010]; F359Q (the mutant displays a reduced kcat/Km value compared to the wild type enzyme) [Sridharan 2010]; F359Q (the mutation causes loss of catalytic activity) [Sridharan 2010]; F359Q/I346L (the mutant displays a reduced kcat/Km value compared to the wild type enzyme) [Sridharan 2010]; I346L (the EntC mutant has a 12fold lower kcat/Km (chorismate) than the wild type enzyme) [Sridharan 2010]; L304A (the mutation causes loss of catalytic activity) [Sridharan 2010]; L304A/F359Q (the mutant shows no detectable activity) [Sridharan 2010]; K190A (inactive mutant) [Svarcova 2015]
Subunits in Escherichia coli: monomer (1 * 43000, isochorismate synthase involved in menaquinone biosynthesis, EntC, SDS-PAGE) [Liu 1990]; dimer (2 * 48000, isochorismate synthase involved in enterobactin biosynthesis, MenF, SDS-PAGE) [Daruwala 1997]; monomer [Schaaf 1993b, Svarcova 2015]; x * 48777, isochorismate synthase involved in menaquinone biosynthesis, calculation from nucleotide sequence [Daruwala 1996]; x * 49000, isochorismate synthase involved in menaquinone biosynthesis, SDS-PAGE [Daruwala 1996]
Molecular weight in Escherichia coli: 42000 Da (isochorismate synthase involved in menaquinone biosynthesis, EntC, gel filtration) [Liu 1990]; 43000 Da (1 * 43000, isochorismate synthase involved in menaquinone biosynthesis, EntC, SDS-PAGE) [Liu 1990]; 48000 Da (2 * 48000, isochorismate synthase involved in enterobactin biosynthesis, MenF, SDS-PAGE) [Daruwala 1997]; 98000 Da (isochorismate synthase involved in enterobactin biosynthesis, MenF, gel filtration) [Daruwala 1997]; 48777 Da (x * 48777, isochorismate synthase involved in menaquinone biosynthesis, calculation from nucleotide sequence) [Daruwala 1996]; 49000 Da (x * 49000, isochorismate synthase involved in menaquinone biosynthesis, SDS-PAGE) [Daruwala 1996]; identification and sequencing of the gene menF that encodes the enzyme that is responsible for menaquinone biosynthesis. The sequence of MenF is 23.5% identical and 57.8% similar to that of EntC [Muller 1996]
pH optimum in Escherichia coli: 6.5-9 (about 20% of maximal activity at pH 6.5 and pH 9.0) [Daruwala 1997]; 7.5-8 [Daruwala 1997]
Temperature optimum in Escherichia coli: 37 °C [Daruwala 1997]
Temperature range in Escherichia coli: 15-50 °C (15°C: 72% of maximal activity, 20°C: about 74% of maximal activity, 30°C or 40°C: about 80% of maximal activity, 50°C: 42% of maximal activity) [Daruwala 1997]
Storage in Escherichia coli: -20°C, 40% loss of activity after 5 days. 1% bovine serum albumin, 10% glycerol, or 20% dimethyl sulfoxide stabilize for up to 10 days [Daruwala 1997]
Crystal structure in Escherichia coli: at 2.5 A resolution [Kolappan 2007]; enzyme without Mg2+, hanging drop vapour diffusion method, using 0.2 M trisodium citrate, 6% glycerol, 8% PEG 3350, enzyme in complex with Mg2+, sitting drop vapour diffusion method, using 0.1 M bis-tris pH 6.5, 20% PEG MME 5000 [Parsons 2008]; in complex with isochorismate and Mg2+, hanging drop vapor diffusion method, using 100 mM MES buffer pH 6.5, 12% PEG (w/v) 20000 [Sridharan 2010]
Cloning in Escherichia coli: expressed in Escherichia coli strain BL21 (DE3) [Parsons 2008]; expressed in Escherichia coli BL21(DE3) cells [Sridharan 2010]; expressed in Brassica rapa subsp. oleifera [Simoh 2010]; sequence comparisons [Svarcova 2015]
Purification in Escherichia coli: Co2+-ion affinity chromatography [Parsons 2008]; Ni2+-charged HiTrap chelating agarose column chromatography and Superdex 75 gel filtration [Sridharan 2010]
Names used in Escherichia coli: MenF [Kolappan 2007, Parsons 2008, Svarcova 2015]; menaquinone-specific isochorismate synthase [Parsons 2008]; EntC [Sridharan 2010]; ICS [Sridharan 2010, Simoh 2010]

Protein in Arabidopsis thaliana: ICS1 (Q9S7H8) [Wildermuth 2001, Gawronski 2013, Villajuana-Bonequi 2014, Wang 2015]; studied in [Ogawa 2005, Ogawa 2007, Yuan 2009]; ICS1 (Q9S7H8) (activity is not regulated by light-dependent changes in stromal pH value, Mg2+ or redox potential) [Strawn 2007]; ICS2 (Q9M9V6) (ICS2) [Garcion 2008]; ecotype Col-0 [Zhang 2010]; ICS2 (Q9M9V6), ICS1 (Q9S7H8) [Macaulay 2017]
Natural substrates and products in Arabidopsis thaliana: Chorismate -> Isochorismate (alternative pathway to produce salicyl acid in response to pathogens) [Wildermuth 2001]; Chorismate -> Isochorismate (involved in biosynthesis of salicylic acid) [Ogawa 2005]; Chorismate -> Isochorismate [Zhang 2010]; Chorismate <=> Isochorismate [Gawronski 2013, Macaulay 2017, Villajuana-Bonequi 2014, Wang 2015]
Substrates and products in Arabidopsis thaliana: Chorismate <=> Isochorismate (product: reaction operates near equilibrium, equilibrium constant is 0.89. Enzyme does not convert chorismate directly to salicylic acid) [Strawn 2007]; isochorismate <=> chorismate [Strawn 2007]; Chorismate -> Isochorismate [Garcion 2008, Yuan 2009]; ICS2 participates in the synthesis of SA, but in limited amounts that become clearly detectable only when ICS1 is lacking [Garcion 2008]; isozyme ICS1 does not act as isochorismate pyruvate lyase (IPL, EC 4.2.99.21) and bifunctional salicylate synthase, it does not convert chorismate into salicylate [Macaulay 2017]; isozyme ICS2 does not act as isochorismate pyruvate lyase (IPL, EC 4.2.99.21) and bifunctional salicylate synthase, it does not convert chorismate into salicylate [Macaulay 2017]
Metals and ions in Arabidopsis thaliana: Mg2+ (absolutely required) [Strawn 2007]; Mg2+ (dependent on, Km for ICS1 is 0.942 mM) [Macaulay 2017]; Mg2+ (dependent on, Km for ICS2 is 0.55 mM) [Macaulay 2017]
Activators (+) in Arabidopsis thaliana: O3 (exposure to O3 enhances the accumulation of salicylic acid and increases enzyme activity, but does not affect phenylalanine ammonia lyase activity. Treatment of plants suppresses the enhancement of enzyme expression by O3) [Ogawa 2007]
Inhibitors (-) in Arabidopsis thaliana: salicylic acid (treatment of plants suppresses the enhancement of enzyme expression by O3) [Ogawa 2007]
KM in Arabidopsis thaliana: 0.0415 mM for chorismate (pH 7.0, 30°C) [Strawn 2007]; Michaelis-Menten kinetics [Macaulay 2017]; 0.0288 mM for chorismate (isozyme ICS1, pH 7.0, 33°C) [Macaulay 2017]; 0.0343 mM for chorismate (isozyme ICS1, pH 7.0, 33°C) [Macaulay 2017]
kcat in Arabidopsis thaliana: 0.645 s-1 for chorismate (pH 7.0, 30°C) [Strawn 2007]; 6.08 s-1 for chorismate (pH 7.0, 30°C) [Strawn 2007]; 17 s-1 for chorismate (isozyme ICS1, pH 7.0, 33°C) [Macaulay 2017]; 38.1 s-1 for chorismate (isozyme ICS1, pH 7.0, 33°C) [Macaulay 2017]
kcat/KM in Arabidopsis thaliana: 590.3 mM-1 s-1 for chorismate (isozyme ICS2, pH 7.0, 33°C) [Macaulay 2017]; 1110.8 mM-1 s-1 for chorismate (isozyme ICS1, pH 7.0, 33°C) [Macaulay 2017]
Specific activity in Arabidopsis thaliana: 0.241 µmol/min/mg (pH 7.0, 30°C, recombinant protein) [Strawn 2007]
Function in Arabidopsis thaliana: physiological function (Arabidopsis ICS1 represents a divergent isoform for inducible salicylic acid synthesis during defense) [Yuan 2009]; malfunction (the redox status of the plastoquinone pool in knockout mutant ics1 shows significant variation depending on the leaf age. Mutant plants treated with a phylloquinone precursor display symptoms of phenotypic reversion towards the wild type. The ics1 mutant also shows altered thylakoid structure with an increased number of stacked thylakoids per granum) [Gawronski 2013]; physiological function (the enzyme is required for the appropriate hypersensitive disease defence response. It also takes part in the synthesis of phylloquinone, which is incorporated into photosystem I and is an important component of photosynthetic electron transport in plants role of ICS1 in regulation of state transition. Role of ICS1 in integration of the chloroplast ultrastructure, the redox status of the plastoquinone pool, and organization of the photosystems, which all are important for optimal immune defence and light acclimatory responses) [Gawronski 2013]; evolution (genes ATICS1 and AtICS2 are both located on chromosome 1 on different sides of the centromere, and they are likely a result of a duplication event, since they are bordered by similar genes. At the DNA sequence level, the protein-coding regions of the two genes share a high degree of similarity, but this does not extend into the untranslated regions) [Macaulay 2017]; metabolism (enzyme ICS does not act as isochorismate pyruvate lyase (IPL, EC 4.2.99.21) and bifunctional salicylate synthase, it does not convert chorismate into salicylate. In Arabidopsis thaliana, salicylate is synthesized from chorismic acid, derived from the shikimic acid pathway, occuring in the plastid) [Macaulay 2017]; homology modeling of isozymes ICS1 and ICS2 using Serratia marcescens anthranilate synthase (TrpE, PDB ID 1I7Q) as reference structure [Macaulay 2017]; physiological function (isozyme AtICS1 is required for increased salicylate biosynthesis in response to pathogens, and its expression can be stimulated throughout the leaf by virus infection and exogenous salicylate. Isozymes AtICS1 and AtICS2 can be successful in competing for chorismate in vivo) [Macaulay 2017]; physiological function (isozymes AtICS1 and AtICS2 can be successful in competing for chorismate in vivo) [Macaulay 2017]; malfunction (mutation sed111 in the gene salicylic acid induction-deficient 2 (SID2), which encodes isochorismate synthase 1. Mutation sed111 belongs to a series of mutants called suppressor of esd4 (sed), which delay flowering, enhance growth and reduce hyperaccumulation of SUMO conjugates. Mutations in the SUMO protease early in short days 4 (ESD4) cause hyperaccumulation of conjugates formed between SUMO and its substrates, and phenotypically are associated with extreme early flowering and impaired growth. Elevated salicylic acid levels conferred by increased expression of isochorismate synthase 1 contribute to hyperaccumulation of SUMO1 conjugates in the Arabidopsis thaliana mutant early in short days 4. Compared to wild-type plants, esd4 contains higher levels of SID2 mRNA and about threefold more salicylate, whereas sed111 contains lower salicylate levels) [Villajuana-Bonequi 2014]
Function in Arabidopsis thaliana: physiological function (isochorismate synthase 1 is required for salicylate biosynthesis. SUMO homeostasis influences salicylate biosynthesis in wild-type plants, and also demonstrate that elevated levels of salicylate strongly increase the abundance of SUMO conjugates) [Villajuana-Bonequi 2014]; malfunction (significant reduction in the expression of ICS1 during immune responses is observed in the tcp8/tcp9 double mutant) [Wang 2015]; metabolism (isochorismate synthase 1 is a key enzyme in salicylate biosynthesis in Arabidopsis thaliana. The TCP family transcription factor AtTCP8 is a regulator of isozyme ICS1, it binds to a typical TCP binding site in the ICS1 promoter. Expression patterns of TCP8 and its corresponding gene TCP9 largely overlap with ICS1 under pathogen attack. Strong interactions between TCP8 and SAR deficient 1 (SARD1), WRKY family transcription factor 28 (WRKY28), NAC (NAM/ATAF1, ATAF2/CUC2) family transcription factor 019 (NAC019), as well as among TCP8, TCP9 and TCP20, implying a complex coordinated regulatory mechanism underlying ICS1 expression. There is a strong negative regulatory region between -128 and -316 bp, and the binding of repressor(s) to this region may be necessary for suppression of ICS1 expression during plant growth and development, TCP8 can bind at this region, while TCP5, TCP11 and TCP19 appear not to bind to the promoter region. TCP8 specifically binds to the TCP binding site in the ICS1 promoter in vitro and in vivo. Trans-activation capability of TCP8. TCP8/TCP9 positively regulate ICS1 expression with redundancy upon pathogen infection, and TCPs are involved in maintaining ICS1 expression, yeast one-hybrid (Y1H) screening and transactivation activity assay, detailed overview) [Wang 2015]
Expression in Arabidopsis thaliana: up-regulated (prevention of NPR1 nuclear localization causes over-accumulation of ICS1 transcripts in response to pathogen infection) [Zhang 2010]; isozyme ICS2 expression is not induced by salicylate, the AtICS2 promoter activity is not stimulated by virus infection [Macaulay 2017]; up-regulated (isozyme ICS1 expression is induced throughout the leaf by exogenous salicylate and virus infection. i.e. cucumber mosaic virus but not with tobacco mosaic virus) [Macaulay 2017]; up-regulated (elevated salicylic acid levels confer increased expression of isochorismate synthase 1, ICS1) [Villajuana-Bonequi 2014]; down-regulated (a significant reduction in the expression of ICS1 during immune responses is observed in the tcp8 tcp9 double mutant. There is a strong negative regulatory region between -128 and -316 bp, and the binding of repressor(s) to this region may be necessary for suppression of ICS1 expression during plant growth and development, TCP8 can bind at this region, while TCP5, TCP11 and TCP19 appear not to bind to the promoter region. TCP8 specifically binds to the TCP binding site in the ICS1 promoter in vitro and in vivo) [Wang 2015]; up-regulated (isozyme ICS1 expression is positively regulated by TCP family transcription factor AtTCP8, e.g. under pathogen attack of Pseudomonas syringae pv. maculicola ES4326. TCP8/TCP9 positively regulate ICS1 expression with redundancy upon pathogen infection, and TCPs are involved in maintaining ICS1 expression) [Wang 2015]
Localisation in Arabidopsis thaliana: chloroplast [Wildermuth 2001, Garcion 2008, Macaulay 2017, Villajuana-Bonequi 2014, Wang 2015]; plastid (stromal protein) [Strawn 2007]; plastid [Garcion 2008]
Source tissue in Arabidopsis thaliana: leaf (activity is increased in O3-exposed leaves) [Ogawa 2005]; leaf [Garcion 2008, Yuan 2009, Macaulay 2017, Wang 2015]; seedling [Zhang 2010, Wang 2015]; hydathode [Macaulay 2017]; plant vascular cell (isozyme AtICS2 appears to be expressed constitutively, predominantly in the plant vasculature. AtICS2 expression in leaf tissue appears to be localized most strongly in the vasculature and hydathodes) [Macaulay 2017]
Post-translational modification in Arabidopsis thaliana: proteolytic modification (precursor protein of 62000 Da is cleaved to 58000 Da upon import into plastid) [Strawn 2007]
Variants in Arabidopsis thaliana: plants defective in enzyme activity due to mutation sid2, level of salicylic acid and the activity of enzyme do not increase in response to O3 exposure [Ogawa 2007]; genetic mapping and genome sequencing indicate that mutation sed111 is in the gene salicylic acid induction-deficient 2 (SID2), which encodes isochorismate synthase 1, ICS1. Mutation sed111 belongs to a series of mutants called suppressor of esd4 (sed), which delay flowering, enhance growth and reduce hyperaccumulation of SUMO conjugates. Mutations in the SUMO protease early in short days 4 (ESD4) cause hyperaccumulation of conjugates formed between SUMO and its substrates, and phenotypically are associated with extreme early flowering and impaired growth. Compared to wild-type plants, esd4 contains higher levels of SID2 mRNA and about threefold more salicylate, whereas sed111 contains lower salicylate levels. Other sed mutations also reduce the high SID2 mRNA abundance and free salicylate levels found in esd4-1. Sed, esd, and sid mutation analysis in Arabidopsis thaliana, detailed overview [Villajuana-Bonequi 2014]
Subunits in Arabidopsis thaliana: monomer (1 * 59000, SDS-PAGE) [Strawn 2007]; x * 60000, about, recombinant His6-tagged isozyme ICS1, SDS-PAGE [Macaulay 2017]; x * 60000, about, recombinant His6-tagged isozyme ICS2, SDS-PAGE [Macaulay 2017]; isozyme ICS1 structure comparisons with isozyme ICS2 and other enzymes, overview [Macaulay 2017]; isozyme ICS2 structure comparisons with isozyme ICS1 and other enzymes, overview [Macaulay 2017]
Molecular weight in Arabidopsis thaliana: 59000 Da (gel filtration) [Strawn 2007]
pH optimum in Arabidopsis thaliana: 7.5-8 [Strawn 2007]; 7.5 [Macaulay 2017]; 8 [Macaulay 2017]
Temperature optimum in Arabidopsis thaliana: 23 °C [Strawn 2007]; 33 °C [Macaulay 2017]
Temperature range in Arabidopsis thaliana: 4-37 °C (more than 90% of maximum activity within this range) [Strawn 2007]; 4-44 °C (more than 75% of maximum activity within this range) [Strawn 2007]; 70 °C (no activity) [Strawn 2007]; isozymes ICS1 and ICS2 activities display a response to temperature that is more typical of most enzymes, with an approximate doubling in reaction rate per 10°C between 10 and about 33°C, while at temperatures higher than this, reaction rates decline [Macaulay 2017]
Cloning in Arabidopsis thaliana: expression in Escherichia coli [Strawn 2007]; expressed in Escherichia coli [Garcion 2008]; gene ICS1, located on chromosome 1, cloning from seedling cDNA library, recombinant expression of His6-tagged isozyme ICS1 in Escherichia coli strain Rosetta DE3 pLysS [Macaulay 2017]; gene ICS2, located on chromosome 1, cloning from pFL61 library, functional recombinant expression of His6-tagged isozyme ICS2 in Escherichia coli strain Rosetta DE3 pLysS [Macaulay 2017]; gene ICS1, yeast one-hybrid (Y1H) screening and transactivation activity assay in Saccharomyces cerevisiae strain YM4271 [Wang 2015]
Purification in Arabidopsis thaliana: recombinant His6-tagged isozyme ICS1 from Escherichia coli strain Rosetta DE3 pLysS by nickel affinity chromatography and gel filtration [Macaulay 2017]; recombinant His6-tagged isozyme ICS2 from Escherichia coli strain Rosetta DE3 pLysS by nickel affinity chromatography and gel filtration [Macaulay 2017]; isolation of protoplasts [Wang 2015]
Names used in Arabidopsis thaliana: ICS [Wildermuth 2001, Ogawa 2005]; ICS1 gene product [Wildermuth 2001]; isochorismate synthase [Wildermuth 2001]; ICS1 (isozyme) [Garcion 2008]; ICS2 (isozyme) [Garcion 2008]; ICS1 [Zhang 2010, Gawronski 2013, Macaulay 2017, Villajuana-Bonequi 2014, Wang 2015]; isochorismate synthase 1 [Zhang 2010, Gawronski 2013, Villajuana-Bonequi 2014, Wang 2015]; ICS1 (isoform) [Yuan 2009]; ICS2 (isoform) [Yuan 2009]; AtICS1 [Macaulay 2017]; AtICS2 [Macaulay 2017]; ICS2 [Macaulay 2017]; isochorismate hydroxymutase [Macaulay 2017]; isochorismate mutase 1 [Macaulay 2017]; isochorismate mutase 2 [Macaulay 2017]; isochorismate synthase 1, chloroplastic (UniProt name) [Macaulay 2017]; isochorismate synthase 2, chloroplastic (UniProt name) [Macaulay 2017]

References:
[Liu 1990] Liu, J.; Quinn, N.; Berchthold, G.A.; Walsh, C.T. Overexpression, purification, and characterization of isochorismate synthase (EnrC), the first enzyme involved in the biosynthesis of Enterobactin from Chorismate (1990), Biochemistry, 29, 1417-1425.
[Daruwala 1997] Daruwala, R.; Bhattacharyya, D.K.; Kwon, O.; Meganathan, R. Menaquinone (vitamin K2) biosynthesis: overexpression, purification, and characterization of a new isochorismate synthase from Escherichia coli (1997), J. Bacteriol., 179, 3133-3138.
[Schaaf 1993b] Schaaf, P.M.; Heide, L.E.; Leistner, E.W.; Tani, Y.; Karas, M.; Deutzmann, R. Properties of isochorismate hydroxymutase from Flavobacterium K3-15 (1993), J. Nat. Prod., 56, 1294-1303.
[Daruwala 1996] Daruwala, R.; Kwon, O.; Meganathan, R.; Hudspeth, M.E.S. A new isochorismate synthase specifically involved in menaquinone (vitamin K2) biosynthesis encoded by the menF gene (1996), FEMS Microbiol. Lett., 140, 159-163.
[Muller 1996] Muller, R.; Dahm, C.; Schulte, G.; Leistner, E. An isochorismate hydroxymutase isogene in Escherichia coli (1996), FEBS Lett., 378, 131-134.
[Wildermuth 2001] Wildermuth, M.C.; Dewdney, J.; Wu, G.; Ausubel, F.M. Isochorismate synthase is required to synthesize salicylic acid for plant defence (2001), Nature, 414, 562-565.
[Ogawa 2005] Ogawa, D.; Nakajima, N.; Sano, T.; Tamaoki, M.; Aono, M.; Kubo, A.; Kanna, M.; Ioki, M.; Kamada, H.; Saji, H. Salicylic acid accumulation under O3 exposure is regulated by ethylene in tobacco plants (2005), Plant Cell Physiol., 46, 1062-1072.
[Kolappan 2007] Kolappan, S.; Zwahlen, J.; Zhou, R.; Truglio, J.J.; Tonge, P.J.; Kisker, C. Lysine 190 is the catalytic base in MenF, the menaquinone-specific isochorismate synthase from Escherichia coli: implications for an enzyme family (2007), Biochemistry, 46, 946-953.
[Strawn 2007] Strawn, M.A.; Marr, S.K.; Inoue, K.; Inada, N.; Zubieta, C.; Wildermuth, M.C. Arabidopsis isochorismate synthase functional in pathogen-induced salicylate biosynthesis exhibits properties consistent with a role in diverse stress responses (2007), J. Biol. Chem., 282, 5919-5933.
[Ogawa 2007] Ogawa, D.; Nakajima, N.; Tamaoki, M.; Aono, M.; Kubo, A.; Kamada, H.; Saji, H. The isochorismate pathway is negatively regulated by salicylic acid signaling in O3-exposed Arabidopsis (2007), Planta, 226, 1277-1285.
[Parsons 2008] Parsons, J.F.; Shi, K.M.; Ladner, J.E. Structure of isochorismate synthase in complex with magnesium (2008), Acta Crystallogr. Sect. D, 64, 607-610.
[Garcion 2008] Garcion, C.; Lohmann, A.; Lamodiere, E.; Catinot, J.; Buchala, A.; Doermann, P.; Metraux, J.P. Characterization and biological function of the ISOCHORISMATE SYNTHASE2 gene of Arabidopsis (2008), Plant Physiol., 147, 1279-1287.
[Sridharan 2010] Sridharan, S.; Howard, N.; Kerbarh, O.; B?aszczyk, M.; Abell, C.; Blundell, T.L. Crystal structure of Escherichia coli enterobactin-specific isochorismate synthase (EntC) bound to its reaction product isochorismate: implications for the enzyme mechanism and differential activity of chorismate-utilizing enzymes (2010), J. Mol. Biol., 397, 290-300.
[Zhang 2010] Zhang, X.; Chen, S.; Mou, Z. Nuclear localization of NPR1 is required for regulation of salicylate tolerance, isochorismate synthase 1 expression and salicylate accumulation in Arabidopsis (2010), J. Plant Physiol., 167, 144-148.
[Payne 2009] Payne, R.J.; Bulloch, E.M.; Toscano, M.M.; Jones, M.A.; Kerbarh, O.; Abell, C. Synthesis and evaluation of 2,5-dihydrochorismate analogues as inhibitors of the chorismate-utilising enzymes (2009), Org. Biomol. Chem., 7, 2421-2429.
[Yuan 2009] Yuan, Y.; Chung, J.D.; Fu, X.; Johnson, V.E.; Ranjan, P.; Booth, S.L.; Harding, S.A.; Tsai, C.J. Alternative splicing and gene duplication differentially shaped the regulation of isochorismate synthase in Populus and Arabidopsis (2009), Proc. Natl. Acad. Sci. USA, 106, 22020-22025.
[Simoh 2010] Simoh, S.; Linthorst, H.J.; Lefeber, A.W.; Erkelens, C.; Kim, H.K.; Choi, Y.H.; Verpoorte, R. Metabolic changes of Brassica rapa transformed with a bacterial isochorismate synthase gene (2010), J. Plant Physiol., 167, 1525-1532.
[Gawronski 2013] Gawronski, P.; Gorecka, M.; Bederska, M.; Rusaczonek, A.; Slesak, I.; Kruk, J.; Karpinski, S. Isochorismate synthase 1 is required for thylakoid organization, optimal plastoquinone redox status, and state transitions in Arabidopsis thaliana (2013), J. Exp. Bot., 64, 3669-3679.
[Macaulay 2017] Macaulay, K.M.; Heath, G.A.; Ciulli, A.; Murphy, A.M.; Abell, C.; Carr, J.P.; Smith, A.G. The biochemical properties of the two Arabidopsis thaliana isochorismate synthases (2017), Biochem. J., 474, 1579-1590 .
[Svarcova 2015] Svarcova, M.; Kratky, M.; Vinsova, J. Investigation of potential inhibitors of chorismate-utilizing enzymes (2015), Curr. Med. Chem., 22, 1383-1399 .
[Villajuana-Bonequi 2014] Villajuana-Bonequi, M.; Elrouby, N.; Nordstroem, K.; Griebel, T.; Bachmair, A.; Coupland, G. Elevated salicylic acid levels conferred by increased expression of isochorismate synthase 1 contribute to hyperaccumulation of SUMO1 conjugates in the Arabidopsis mutant early in short days 4 (2014), Plant J., 79, 206-219 .
[Wang 2015] Wang, X.; Gao, J.; Zhu, Z.; Dong, X.; Wang, X.; Ren, G.; Zhou, X.; Kuai, B. TCP transcription factors are critical for the coordinated regulation of isochorismate synthase 1 expression in Arabidopsis thaliana (2015), Plant J., 82, 151-162 .